Reaction: H2O2 + Sinapoylcholine <-> 2 H2O + Oxidized donor (SABIO-RK)

Bacillus altitudinis: peroxidase (EC 1.11.1.7), W6AYH3. Source: Hydrogen Peroxide-Resistant CotA and YjqC of Bacillus altitudinis Spores Are a Promising Biocatalyst for Catalyzing Reduction of Sinapic Acid and Sinapine in Rapeseed Meal (PMID 27362423).
  - Sinapoylcholine + H2O2 => H2O + Oxidized donor; tissue spore; cofactor Mn2+; rate law Michaelis-Menten; pH 7.5, 70 °C; concentration(H2O2) 0.02 M, concentration(Sinapoylcholine) 1.6e-05 to 9.6e-05 M, Km(Sinapoylcholine) 0.0016 M, kcat/Km(Sinapoylcholine) 4000 M^-1 s^-1, kcat 5.8 s^-1, Vmax 0.0001887 mol s^-1 g^-1
  - H2O2 + Sinapoylcholine => H2O + Oxidized donor; tissue spore; cofactor Mn2+; rate law Michaelis-Menten; pH 8, 70 °C; Vmax 4.502e-07 mol/s, Km(Sinapoylcholine) 0.008 M, concentration(H2O2) 0.02 M, Vmax/Km(Sinapoylcholine) 5e-05 l s^-1, concentration(Sinapoylcholine) 1.6e-05 to 9.6e-05 M